A compound

Properties
Formula: C22H30O7
Exact mass: 406.1992
Mol weight: 406.47

Classification
Phytochemical compounds > Terpenoids > Triterpenoids (C30) > Dammarenes

This compound is Nigakilactone L.
KEGG compound C17034

Cross-references
CAS: 35334-40-8
PubChem: 96023513
ChEBI: 80876
J-GLOBAL: J34.266A
